MOV10: pathway-derived functional interactions
Reactome functional interaction network. Organism: Homo sapiens.

MOV10 is functionally linked, without direction, to [same complex, same reaction, shared input] AGO2, TNRC6A, TNRC6B, TNRC6C.
MOV10 is functionally linked, without direction, to [same complex, same reaction] AGO1, AGO3, AGO4.